PWAR1 (Prader-Willi/Angelman region-1)
Signalling relations curated in SPIKE. Organism: Homo sapiens.

Interacts with: GNA13 [PMID 20223821]